Gsk3a (MGI:MGI:2152453)
GO-CAM causal activity model. Organism: Mus musculus.

Annotated activities:
- Gsk3a acts causally upstream of or within positive regulation of peptidyl-serine phosphorylation [PMID 17986005]
- Gsk3a acts causally upstream of or within protein phosphorylation [PMID 14730361]
- Gsk3a acts causally upstream of or within positive regulation of peptidyl-threonine phosphorylation [PMID 17986005]
- Gsk3a acts causally upstream of or within cell migration [PMID 17986005]
- Gsk3a acts causally upstream of or within obsolete cellular response to organic cyclic compound [PMID 12055200]
- Gsk3a acts causally upstream of or within cellular response to lithium ion [PMID 15673614]
- Gsk3a has protein kinase activity [PMID 14730361]
- Gsk3a has protein serine/threonine kinase activity; input Ror2 [PMID 17986005]